Taar2 (MGI:MGI:2685071)
Organism: Mus musculus
Type: Gene Ontology causal activity model

Annotated activities:
- Taar2 has G protein-coupled amine receptor activity [automatically integrated combinatorial: PMID 15718104]
- Taar2 acts causally upstream of or within G protein-coupled receptor signaling pathway [automatically integrated combinatorial: PMID 15718104]
Other statements:
- Taar2 (located in membrane) [automatically integrated combinatorial: PMID 15718104]